Regulation of PTEN mRNA translation

Organism: Homo sapiens
Source: Reactome R-HSA-8943723

Parent pathway: PTEN Regulation
Contains the pathways:
- Competing endogenous RNAs (ceRNAs) regulate PTEN translation

MicroRNAs miR-17, miR-19a, miR-19b, miR-20a, miR-20b, miR-21, miR-22, miR-25, miR 26A1, miR 26A2, miR-93, miR-106a, miR-106b, miR 205, and miR 214 and bind PTEN mRNA and inhibit its translation into protein. These microRNAs are altered in cancer and can account for changes in PTEN levels. There is evidence that PTEN mRNA translation is also inhibited by other microRNAs, such as miR-302 and miR-26B, and these microRNAs will be annotated when additional experimental details become available (Meng et al. 2007, Xiao et al. 2008, Yang et al. 2008, Huse et al. 2009, Kim et al. 2010, Poliseno, Salmena, Riccardi et al. 2010, Zhang et al. 2010, Tay et al. 2011, Qu et al. 2012, Cai et al. 2013). In addition, coding and non coding RNAs can prevent microRNAs from binding to PTEN mRNA. These RNAs are termed competing endogenous RNAs or ceRNAs. Transcripts of the pseudogene PTENP1 and mRNAs transcribed from SERINC1, VAPA and CNOT6L genes exhibit this activity (Poliseno, Salmena, Zhang et al. 2010, Tay et al. 2011, Tay et al. 2014).
PMID: 17681183, 24429633, 22000013, 19487573, 20223231, 18199536, 20388916, 18327259, 20080666, 23856247, 22374676, 20577206

Steps in order:

(1) miR-19a microRNA binds PTEN mRNA
MicroRNA miR-19a-3p, one of the two mature products of miR-19a, binds the 3'UTR of PTEN mRNA (Xiao et al. 2008, Poliseno, Salmena, Riccardi et al. 2010). miR-19a microRNA causes reduction in both PTEN mRNA and protein levels and is thus shown to function as a part of the endonucleolytic RISC. It is possible that miR-19a microRNA also functions as a part of the nonendonucleolytic RISC.
Inputs: PTEN mRNA + miR-19a RISC
Outputs: miR-19a RISC:PTEN mRNA
Location: cytosol
Inhibited by: miR-19a RISC:VAPA mRNA (active unit: VAPA mRNA) | miR-19a RISC:CNOT6L mRNA (active unit: CNOT6L mRNA)
Where:
  miR-19a RISC = any of miR-19a Endonucleolytic RISC, miR-19a Nonendonucleolytic RISC
  miR-19a Endonucleolytic RISC = complex of miR-19a Endonucleolytic Minimal RISC, TNRC6 (GW182), MOV10
  miR-19a Endonucleolytic Minimal RISC = complex of AGO2, miR-19a (MIR19A)
  TNRC6 (GW182) = any of TNRC6A, TNRC6B, TNRC6C
  miR-19a Nonendonucleolytic RISC = complex of TNRC6 (GW182), Argonaute1/3/4: miR-19a, MOV10
  Argonaute1/3/4: miR-19a = complex of Nonendonucleolytic Argonaute, miR-19a (MIR19A)
  Nonendonucleolytic Argonaute = any of AGO1, AGO3, AGO4
  miR-19a RISC:PTEN mRNA = complex of PTEN mRNA, miR-19a RISC
  miR-19a RISC:VAPA mRNA = complex of VAPA mRNA, miR-19a RISC
  miR-19a RISC:CNOT6L mRNA = complex of CNOT6L mRNA, miR-19a RISC
PMID: 20388916, 18327259
Follows, from another pathway: PTEN gene transcription is stimulated by TP53, EGR1, PPARG, ATF2, MAF1, and inhibited by NR2E1, SALL4, MECOM, SNAI1, SNAI2, JUN (in Regulation of PTEN gene transcription)
Leads to: step 13

(2) miR-19b microRNA binds PTEN mRNA
MicroRNA miR-19b, encoded by two genomic loci, MIR19B1 and MIR19B2, is homologous to miR-19a and also binds to the 3'UTR of PTEN mRNA (Polseno, Salmena, Zhang et al. 2010). miR-19b microRNA causes reduction in both PTEN mRNA and protein levels and is thus shown to function as a part of the endonucleolytic RISC. It is possible that miR-19b microRNA also functions as a part of the nonendonucleolytic RISC.
Inputs: PTEN mRNA + miR-19b RISC
Outputs: miR-19b RISC:PTEN mRNA
Location: cytosol
Inhibited by: miR-19b RISC:CNOT6L mRNA (active unit: CNOT6L mRNA) | miR-19b RISC:PTENP1 mRNA (active unit: PTENP1 mRNA)
Where:
  miR-19b RISC = any of miR-19b Endonucleolytic RISC, miR-19b Nonendonucleolytic RISC
  miR-19b Endonucleolytic RISC = complex of TNRC6 (GW182), MOV10, miR-19b Endonucleolytic Minimal RISC
  miR-19b Endonucleolytic Minimal RISC = complex of AGO2, miR-19b
  miR-19b = any of miR-19b (MIR19B2), miR-19b (MIR19B1)
  miR-19b Nonendonucleolytic RISC = complex of TNRC6 (GW182), MOV10, Argonaute1/3/4: miR-19b
  Argonaute1/3/4: miR-19b = complex of Nonendonucleolytic Argonaute, miR-19b
  miR-19b RISC:PTEN mRNA = complex of PTEN mRNA, miR-19b RISC
  miR-19b RISC:CNOT6L mRNA = complex of CNOT6L mRNA, miR-19b RISC
  miR-19b RISC:PTENP1 mRNA = complex of PTENP1 mRNA, miR-19b RISC
PMID: 20577206
Follows, from another pathway: PTEN gene transcription is stimulated by TP53, EGR1, PPARG, ATF2, MAF1, and inhibited by NR2E1, SALL4, MECOM, SNAI1, SNAI2, JUN (in Regulation of PTEN gene transcription)
Leads to: step 13

(3) miR-17 microRNA binds PTEN mRNA
MicroRNA miR-17-5p, one of the two mature products of miR-17, binds the 3'UTR of PTEN mRNA (Xiao et al. 2008, Poliseno et al. 2010). miR-17 causes reduction in both PTEN mRNA and protein levels and is thus shown to function as a part of the endonucleolytic RISC. It is possible that miR-17 also functions as a part of the nonendonucleolytic RISC.
Inputs: miR-17 RISC + PTEN mRNA
Outputs: miR-17 RISC:PTEN mRNA
Location: cytosol
Inhibited by: miR-17 RISC:VAPA mRNA (active unit: miR-17 RISC) | miR-17 RISC:CNOT6L mRNA (active unit: CNOT6L mRNA)
Where:
  miR-17 RISC = any of miR-17 Endonucleolytic RISC, miR-17 Nonendonucleolytic RISC
  miR-17 Endonucleolytic RISC = complex of TNRC6 (GW182), MOV10, miR-17 Endonucleolytic Minimal RISC
  miR-17 Endonucleolytic Minimal RISC = complex of AGO2, miR-17 (MIR17)
  miR-17 Nonendonucleolytic RISC = complex of TNRC6 (GW182), MOV10, Argonaute1/3/4: miR-17
  Argonaute1/3/4: miR-17 = complex of miR-17 (MIR17), Nonendonucleolytic Argonaute
  miR-17 RISC:PTEN mRNA = complex of miR-17 RISC, PTEN mRNA
  miR-17 RISC:VAPA mRNA = complex of miR-17 RISC, VAPA mRNA
  miR-17 RISC:CNOT6L mRNA = complex of miR-17 RISC, CNOT6L mRNA
PMID: 20388916, 18327259
Follows, from another pathway: PTEN gene transcription is stimulated by TP53, EGR1, PPARG, ATF2, MAF1, and inhibited by NR2E1, SALL4, MECOM, SNAI1, SNAI2, JUN (in Regulation of PTEN gene transcription)
Leads to: step 13

(4) miR-214 microRNA binds PTEN mRNA
MicroRNA miR-214-3p, one of the two mature products of miR-214, binds to the 3'UTR of the PTEN mRNA and inhibits PTEN mRNA translation. As miR-214 reduces PTEN protein levels but not PTEN mRNA levels, miR-214 presumably functions as part of the nonendonucleolytic RISC. miR-214 is frequently overexpressed in ovarian cancer (Yang et al. 2008).
Inputs: PTEN mRNA + miR-214 Nonendonucleolytic RISC
Outputs: miR-214 Nonendonucleolytic RISC:PTEN mRNA
Location: cytosol
Where:
  miR-214 Nonendonucleolytic RISC = complex of TNRC6 (GW182), Argonaute1/3/4: miR-214, MOV10
  Argonaute1/3/4: miR-214 = complex of Nonendonucleolytic Argonaute, miR-214 (MIR214)
  miR-214 Nonendonucleolytic RISC:PTEN mRNA = complex of PTEN mRNA, miR-214 Nonendonucleolytic RISC
PMID: 18199536
Follows, from another pathway: PTEN gene transcription is stimulated by TP53, EGR1, PPARG, ATF2, MAF1, and inhibited by NR2E1, SALL4, MECOM, SNAI1, SNAI2, JUN (in Regulation of PTEN gene transcription)
Leads to: step 13

(5) miR-93 microRNA binds PTEN mRNA
MicroRNA miR-93-5p, one of the two mature products of miR-93, binds the 3'UTR of PTEN mRNA (Poliseno et al. 2010). miR-93 causes reduction in both PTEN mRNA and protein levels and is thus shown to function as a part of the endonucleolytic RISC. It is possible that miR-93 also functions as a part of the nonendonucleolytic RISC.
Inputs: PTEN mRNA + miR-93 RISC
Outputs: miR-93:PTEN mRNA
Location: cytosol
Where:
  miR-93 RISC = any of miR-93 Endonucleolytic RISC, miR-93 Nonendonucleolytic RISC
  miR-93 Endonucleolytic RISC = complex of TNRC6 (GW182), miR-93 Endonucleolytic Minimal RISC, MOV10
  miR-93 Endonucleolytic Minimal RISC = complex of AGO2, miR-93 (MIR93)
  miR-93 Nonendonucleolytic RISC = complex of TNRC6 (GW182), Argonaute1/3/4: miR-93, MOV10
  Argonaute1/3/4: miR-93 = complex of Nonendonucleolytic Argonaute, miR-93 (MIR93)
  miR-93:PTEN mRNA = complex of PTEN mRNA, miR-93 RISC
PMID: 20388916
Follows, from another pathway: PTEN gene transcription is stimulated by TP53, EGR1, PPARG, ATF2, MAF1, and inhibited by NR2E1, SALL4, MECOM, SNAI1, SNAI2, JUN (in Regulation of PTEN gene transcription)
Leads to: step 13

(6) miR-22 microRNA binds PTEN mRNA
MicroRNA miR-22-3p, one of the two mature products of miR-22, binds the 3'UTR of PTEN mRNA (Poliseno et al. 2010). miR-22 causes reduction in both PTEN mRNA and protein levels and is thus shown to function as a part of the endonucleolytic RISC. It is possible that miR-22 also functions as a part of the nonendonucleolytic RISC.
Inputs: PTEN mRNA + miR-22 RISC
Outputs: miR-22 RISC:PTEN mRNA
Location: cytosol
Where:
  miR-22 RISC = any of miR-22 Endonucleolytic RISC, miR-22 Nonendonucleolytic RISC
  miR-22 Endonucleolytic RISC = complex of TNRC6 (GW182), MOV10, miR-22 Endonucleolytic Minimal RISC
  miR-22 Endonucleolytic Minimal RISC = complex of miR-22 (MIR22), AGO2
  miR-22 Nonendonucleolytic RISC = complex of TNRC6 (GW182), Argonaute1/3/4: miR-22, MOV10
  Argonaute1/3/4: miR-22 = complex of miR-22 (MIR22), Nonendonucleolytic Argonaute
  miR-22 RISC:PTEN mRNA = complex of PTEN mRNA, miR-22 RISC
PMID: 20388916
Follows, from another pathway: PTEN gene transcription is stimulated by TP53, EGR1, PPARG, ATF2, MAF1, and inhibited by NR2E1, SALL4, MECOM, SNAI1, SNAI2, JUN (in Regulation of PTEN gene transcription)
Leads to: step 13

(7) miR-106 microRNAs bind PTEN mRNA
MicroRNA miR-106b-5p, one of the two mature products of miR-106b, binds the 3'UTR of PTEN mRNA (Poliseno et al. 2010). miR-106b causes reduction in both PTEN mRNA and protein levels and is thus shown to function as a part of the endonucleolytic RISC. It is possible that miR-106b also functions as a part of the nonendonucleolytic RISC. MicroRNA miR-106a-5p, one of the two mature products of miR-106a, is homologous to miR-106b and binds to the 3'UTR of PTEN mRNA. miR-106a presumably functions in a manner similar to miR-106b (Tay et al. 2011).
Inputs: PTEN mRNA + miR-106 RISC
Outputs: miR-106 RISC:PTEN mRNA
Location: cytosol
Inhibited by: miR-106 RISC:CNOT6L mRNA (active unit: CNOT6L mRNA) | miR-106 RISC:VAPA mRNA (active unit: VAPA mRNA)
Where:
  miR-106 RISC = any of miR-106 Endonucleolytic RISC, miR-106 Nonendonucleolytic RISC
  miR-106 Endonucleolytic RISC = complex of TNRC6 (GW182), miR-106 Endonucleolytic Minimal RISC, MOV10
  miR-106 Endonucleolytic Minimal RISC = complex of miR-106, AGO2
  miR-106 = any of miR-106b (MIR106B), miR-106a (MIR106A)
  miR-106 Nonendonucleolytic RISC = complex of TNRC6 (GW182), Argonaute1/3/4: miR-106, MOV10
  Argonaute1/3/4: miR-106 = complex of miR-106, Nonendonucleolytic Argonaute
  miR-106 RISC:PTEN mRNA = complex of PTEN mRNA, miR-106 RISC
  miR-106 RISC:CNOT6L mRNA = complex of CNOT6L mRNA, miR-106 RISC
  miR-106 RISC:VAPA mRNA = complex of miR-106 RISC, VAPA mRNA
PMID: 22000013, 20388916
Follows, from another pathway: PTEN gene transcription is stimulated by TP53, EGR1, PPARG, ATF2, MAF1, and inhibited by NR2E1, SALL4, MECOM, SNAI1, SNAI2, JUN (in Regulation of PTEN gene transcription)
Leads to: step 13

(8) miR-21 nonendonucleolytic RISC binds PTEN mRNA
miR-21-5p, one of the two mature products of miR-21, binds the 3'UTR of PTEN mRNA to inhibit PTEN mRNA translation. miR-21 only affects PTEN protein level and thus presumably functions as part of the nonendonucleolytic RISC (Meng et al. 2007, Zhang et al. 2010)
Inputs: PTEN mRNA + miR-21 Nonendonucleolytic RISC
Outputs: miR-21 Nonendonucleolytic RISC:PTEN mRNA
Location: cytosol
Where:
  miR-21 Nonendonucleolytic RISC = complex of TNRC6 (GW182), Argonaute1/3/4: miR-21, MOV10
  Argonaute1/3/4: miR-21 = complex of miR-21 (MIR21), Nonendonucleolytic Argonaute
  miR-21 Nonendonucleolytic RISC:PTEN mRNA = complex of PTEN mRNA, miR-21 Nonendonucleolytic RISC
PMID: 17681183, 20223231
Follows, from another pathway: PTEN gene transcription is stimulated by TP53, EGR1, PPARG, ATF2, MAF1, and inhibited by NR2E1, SALL4, MECOM, SNAI1, SNAI2, JUN (in Regulation of PTEN gene transcription)
Leads to: step 13

(9) miR-20 microRNAs bind PTEN mRNA
MicroRNAs miR-20a-5p and miR-20b-5p, encoded by MIR20A and MIR20B genes, respectively, bind the 3'UTR of PTEN mRNA and downregulate PTEN mRNA translation (Poliseno et al. 2010, Tay et al. 2011). miR-20a-5p downregulates both PTEN mRNA and protein levels and is thus considered to function as part of the endonucleolytic RISC, but it may also function as a part of nonendonucleolytic RISC (Poliseno et al. 2010). miR-20b presumably functions in a similar manner (Tay et al. 2011).
Inputs: PTEN mRNA + miR-20 RISC
Outputs: miR-20 RISC:PTEN mRNA
Location: cytosol
Inhibited by: miR-20 RISC:CNOT6L mRNA (active unit: CNOT6L mRNA) | miR-20 RISC:VAPA mRNA (active unit: VAPA mRNA) | miR-20 RISC:PTENP1 mRNA (active unit: PTENP1 mRNA)
Where:
  miR-20 RISC = any of miR-20 Endonucleolytic RISC, miR-20 Nonendonucleolytic RISC
  miR-20 Endonucleolytic RISC = complex of TNRC6 (GW182), MOV10, miR-20 Endonucleolytic Minimal RISC
  miR-20 Endonucleolytic Minimal RISC = complex of AGO2, miR-20
  miR-20 = any of miR-20a (MIR20A), miR-20b (MIR20B)
  miR-20 Nonendonucleolytic RISC = complex of TNRC6 (GW182), Argonaute1/3/4: miR-20, MOV10
  Argonaute1/3/4: miR-20 = complex of Nonendonucleolytic Argonaute, miR-20
  miR-20 RISC:PTEN mRNA = complex of PTEN mRNA, miR-20 RISC
  miR-20 RISC:CNOT6L mRNA = complex of CNOT6L mRNA, miR-20 RISC
  miR-20 RISC:VAPA mRNA = complex of miR-20 RISC, VAPA mRNA
  miR-20 RISC:PTENP1 mRNA = complex of miR-20 RISC, PTENP1 mRNA
PMID: 22000013, 20577206
Follows, from another pathway: PTEN gene transcription is stimulated by TP53, EGR1, PPARG, ATF2, MAF1, and inhibited by NR2E1, SALL4, MECOM, SNAI1, SNAI2, JUN (in Regulation of PTEN gene transcription)
Leads to: step 13

(10) miR-25 microRNA binds PTEN mRNA
MicroRNA miR-25-3p, one of the two mature products of miR-25, binds the 3'UTR of PTEN mRNA (Poliseno et al. 2010). miR-25 causes reduction in both PTEN mRNA and protein levels and is thus shown to function as a part of the endonucleolytic RISC. It is possible that miR-25 also functions as a part of the nonendonucleolytic RISC.
Inputs: PTEN mRNA + miR-25 RISC
Outputs: miR-25 RISC:PTEN mRNA
Location: cytosol
Where:
  miR-25 RISC = any of miR-25 Endonucleolytic RISC, miR-25 Nonendonucleolytic RISC
  miR-25 Endonucleolytic RISC = complex of miR-25 Endonucleolytic Minimal RISC, TNRC6 (GW182), MOV10
  miR-25 Endonucleolytic Minimal RISC = complex of miR-25 (MIR25), AGO2
  miR-25 Nonendonucleolytic RISC = complex of TNRC6 (GW182), MOV10, Argonaute1/3/4: miR-25
  Argonaute1/3/4: miR-25 = complex of miR-25 (MIR25), Nonendonucleolytic Argonaute
  miR-25 RISC:PTEN mRNA = complex of PTEN mRNA, miR-25 RISC
PMID: 20388916
Follows, from another pathway: PTEN gene transcription is stimulated by TP53, EGR1, PPARG, ATF2, MAF1, and inhibited by NR2E1, SALL4, MECOM, SNAI1, SNAI2, JUN (in Regulation of PTEN gene transcription)
Leads to: step 13

(11) miR-26A microRNAs bind PTEN mRNA
MIR26A microRNAs, miR-26A1 and miR-26A2, transcribed from genes on chromosome 3 and 12, respectively, bind PTEN mRNA (Huse et al. 2009).
The MIR26A2 locus is frequently amplified in glioma tumors that retain one wild-type PTEN allele. The resulting miR-26A2 overexpression leads to down-regulation of PTEN protein level. Overexpression of miR-26A2 was shown to enhance tumorigenesis and negatively correlates with the loss of heterozygosity at the PTEN locus in a mouse PTEN +/- glioma model, based on monoallelic PTEN loss (Huse et al. 2009, Kim et al. 2010).
Inputs: PTEN mRNA + miR-26A RISC
Outputs: PTEN mRNA:miR-26A RISC
Location: cytosol
Where:
  miR-26A RISC = any of miR-26A Endonucleolytic RISC, miR-26A Nonendonucleolytic RISC
  miR-26A Endonucleolytic RISC = complex of TNRC6 (GW182), MOV10, miR-26A Endonucleolytic Minimal RISC
  miR-26A Endonucleolytic Minimal RISC = complex of AGO2, miR-26A
  miR-26A = any of MIR26A1, MIR26A2
  miR-26A Nonendonucleolytic RISC = complex of TNRC6 (GW182), MOV10, miR-26A Nonendonucleolytic Minimal RISC
  miR-26A Nonendonucleolytic Minimal RISC = complex of miR-26A, Nonendonucleolytic Argonaute
  PTEN mRNA:miR-26A RISC = complex of PTEN mRNA, miR-26A RISC
PMID: 19487573, 20080666
Follows, from another pathway: PTEN gene transcription is stimulated by TP53, EGR1, PPARG, ATF2, MAF1, and inhibited by NR2E1, SALL4, MECOM, SNAI1, SNAI2, JUN (in Regulation of PTEN gene transcription); PTEN gene transcription is stimulated by TP53 (in TP53 Regulates Metabolic Genes)
Leads to: step 13
Leads on, in another pathway, to: PTEN mRNA translation negatively regulated by microRNAs (in TP53 Regulates Metabolic Genes)

(12) miR-205 microRNA binds PTEN mRNA
MicroRNA miR-205-5p, one of the two mature products of miR-205, binds the 3'UTR of the PTEN mRNA, resulting in downregulation of PTEN mRNA and protein levels. miR-205 functions as part of both endonucleolytic and nonendonucleolytic RISCs (Qu et al. 2012, Cai et al. 2013). In addition to PTEN, miR-205 targets another negative regulator of PI3K/AKT signaling - the protein serine/threonine phosphatase PHLPP2 (Cai et al. 2013).
Inputs: PTEN mRNA + miR-205 RISC
Outputs: miR-205 RISC:PTEN mRNA
Location: cytosol
Where:
  miR-205 RISC = any of miR-205 Endonucleolytic RISC, miR-205 Nonendonucleolytic RISC
  miR-205 Endonucleolytic RISC = complex of TNRC6 (GW182), miR-205 Endonucleolytic Minimal RISC, MOV10
  miR-205 Endonucleolytic Minimal RISC = complex of AGO2, miR-205 (MIR205)
  miR-205 Nonendonucleolytic RISC = complex of TNRC6 (GW182), Argonaute1/3/4: miR-205, MOV10
  Argonaute1/3/4: miR-205 = complex of miR-205 (MIR205), Nonendonucleolytic Argonaute
  miR-205 RISC:PTEN mRNA = complex of PTEN mRNA, miR-205 RISC
PMID: 23856247, 22374676
Follows, from another pathway: PTEN gene transcription is stimulated by TP53, EGR1, PPARG, ATF2, MAF1, and inhibited by NR2E1, SALL4, MECOM, SNAI1, SNAI2, JUN (in Regulation of PTEN gene transcription)
Leads to: step 13

(13) PTEN mRNA translation is negatively regulated by microRNAs
PTEN protein synthesis is negatively regulated by microRNAs miR-26A1 and miR-26A2, which recruit the RISC complex to PTEN mRNA. Overexpression of miR-26A2, caused by genomic amplification of MIR26A2 locus on chromosome 12, is frequently observed in human brain glioma tumors possessing one wild-type PTEN allele, and is thought to contribute to tumor progression by repressing PTEN protein expression from the remaining allele (Huse et al. 2009). Other microRNAs, which may also be altered in cancer, such as miR-17, miR-19a, miR-19b, miR-20a, miR-20b, miR-21, miR-22, miR-25, miR-93, miR-106a, miR-106b, miR 205, and miR 214, also bind PTEN mRNA and inhibit its translation into protein (Meng et al. 2007, Xiao et al. 2008, Yang et al. 2008, Kim et al. 2010, Poliseno, Salmena, Riccardi et al. 2010, Zhang et al. 2010, Tay et al. 2011, Qu et al. 2012, Cai et al. 2013).
Inputs: PTEN mRNA
Outputs: PTEN
Location: cytosol
Inhibited by: miR-19a RISC:PTEN mRNA (active unit: miR-19a RISC) | miR-21 Nonendonucleolytic RISC:PTEN mRNA (active unit: miR-21 Nonendonucleolytic RISC) | miR-25 RISC:PTEN mRNA (active unit: miR-25 RISC) | miR-214 Nonendonucleolytic RISC:PTEN mRNA (active unit: miR-214 Nonendonucleolytic RISC:PTEN mRNA) | miR-20 RISC:PTEN mRNA (active unit: miR-20 RISC) | PTEN mRNA:miR-26A RISC (active unit: miR-26A RISC) | miR-22 RISC:PTEN mRNA (active unit: miR-22 RISC) | miR-106 RISC:PTEN mRNA (active unit: miR-106 RISC) | miR-19b RISC:PTEN mRNA (active unit: miR-19b RISC) | miR-17 RISC:PTEN mRNA (active unit: miR-17 RISC) | miR-93:PTEN mRNA (active unit: miR-93 RISC) | miR-205 RISC:PTEN mRNA (active unit: miR-205 RISC)
PMID: 17681183, 22000013, 19487573, 20223231, 18199536, 20388916, 20080666, 18327259, 23856247, 22374676
Leads on, in another pathway, to: TRIM27 binds PTEN (in Regulation of PTEN stability and activity); Casein kinase II phosphorylates PTEN (in Regulation of PTEN stability and activity); TNKS and TNKS2 PARylate PTEN (in Regulation of PTEN stability and activity); PTEN dephosphorylates PIP3 (in Downstream TCR signaling); MKRN1 polyubiquitinates PTEN (in Regulation of PTEN stability and activity); NEDD4, WWP2, CHIP and XIAP polyubiquitinate PTEN (in Regulation of PTEN stability and activity); PTEN binds FRK (in Regulation of PTEN stability and activity); Regulation of PTEN localization

Members (sub-pathways included) (28): AGO1, AGO2, AGO3, AGO4, CNOT6L, MIR106A, MIR106B, MIR17, MIR19A, MIR19B1, MIR19B2, MIR205, MIR20A, MIR20B, MIR21, MIR214, MIR22, MIR25, MIR26A1, MIR26A2, MIR93, MOV10, PTEN, PTENP1, TNRC6A, TNRC6B, TNRC6C, VAPA